ECI2 (enoyl-CoA delta isomerase 2)
Signalling relations curated in SPIKE. Organism: Homo sapiens.

- Interacts with: HSPB3 (Y2H) [PMID 16169070]; KPNA5 (IP) [PMID 16713569]; KLF13 (Y2H) [PMID 17513757]; ARRB1 (IP) [PMID 17620599]; ARRB2 (IP) [PMID 17620599]; POLR3F (IP) [PMID 16169070]; KPNA6 (IP) [PMID 16713569]